Organism: Pseudomonas aeruginosa PAO1
Location: Cytoplasmic
General function: protein phosphorylation
Specific function: protein kinase activity, ATP binding, transferase activity, transferring phosphorus-containing groups

Protein: hypothetical protein (PA2727)